Equation: [(3R)-hydroxybutanoate](n) + H2O = [(3R)-hydroxybutanoate](n-3) + (3R)-hydroxybutanoate trimer + H(+)
Left side:
- [(3R)-hydroxybutanoate](n): POLYMER:14464; formula HO(C4H6O2)n, charge (-1)(0)n; polymer of CHEBI:8298
- H2O [water]: CHEBI:15377; formula H2O, charge 0; SMILES O
Right side:
- [(3R)-hydroxybutanoate](n-3): POLYMER:14520; formula HO(C4H6O2)n-3, charge (-1)(0)n-3; polymer of CHEBI:8298
- (3R)-hydroxybutanoate trimer [(3R)-3-{[(3R)-3-{[(3R)-3-hydroxybutanoyl]oxy}butanoyl]oxy}butanoate]: CHEBI:140385; formula C12H19O7, charge -1; SMILES C[C@H](CC(=O)[O-])OC(=O)C[C@@H](C)OC(=O)C[C@@H](C)O
- H(+) [hydron]: CHEBI:15378; formula H, charge 1; SMILES [H+]
Status: approved, chemically balanced.

Enzymes curated in Swiss-Prot (1 proteins, 1 organisms):
- Ralstonia pickettii (Burkholderia pickettii): (P12625)

Literature: PMID:11217416, PMID:10506180

Enzyme classification: EC 3.1.1.75, poly(3-hydroxybutyrate) depolymerase
Cross-references: KEGG R05797
Rhea entry RHEA:56396.
